Metabolic pathway map of humans that show some of the affected metabolites in non-Hodgkin’s lymphoma (NHL) and myeloma patients
Liquid Chromatography Mass Spectrometry-Based Metabolite Pathway Analyses of Myeloma and Non-Hodgkin’s Lymphoma Patients. Carl Angelo D. Medriano, et al. Cell J. 2017 Spring;19(Suppl 1):44-54. PMC5448325, Fig.4
